iJN746: Extracellular exchange
Organism: Pseudomonas putida KT2440
88 reactions.

Boundary reactions, extracellular space, leaves the system: Glycine; D-Glyceraldehyde; Citrate; Choline sulfate; Glycerol; Glycine betaine; Glycolate; Hexadecanoate (n-C16:0); 2-Dehydro-3-deoxy-D-gluconate; L-Histidine; 2-Dehydro-D-gluconate; 3,4-Dihydroxybenzoate; Hexanoate (n-C6:0); 3,4-Dihydroxy-trans-cinnamate; 3-Oxoadipate; Isocitrate; 4-Aminobutanoate; 4-Hydroxybenzoate; Trans 4 Hydroxycinnamate; Acetate; Cis-Aconitate; L-Isoleucine; 2-Oxoglutarate; L-Alanine; L-Arginine; Isethionic acid; L-Aspartate; Benzoate; Catechol; Choline; D-Lactate; Coniferol; L-Carnitine; L-Lactate; L-Cysteine; Decanoate (n-C10:0); Dodecanoate (n-C12:0); Ethanesulfonate; Ferulate; D-Fructose; Fumarate; L-Leucine; Gallic acid; D-Gluconate; L-Glutamate; L-Lysine; M-Xylene; L-Malate; L-Methionine; Methanesulfonate; Nicotinate; Nickel; Nitrite; Octanoate (n-C8:0); Ornithine; P-methyltoluene; Phenylacetic acid; Pentanesulfonate; L-Phenylalanine; L-Proline; Putrescine; Quinate; D-Ribose; L-Serine; Spermidine; Succinate; Taurine; L-Threonine; Toluene; Thiosulfate; Tetradecanoate (n-C14:0); L-Tyrosine; L-Valine; Vanillin; Vanillate.

Boundary reactions, extracellular space, both ways: CO2; Hydrogen; H2O; H+; Bicarbonate; Co2+; Fe2+; D-Glucose; Sodium; Ammonium; O2; Phosphate; Sulfate.